(S)-allantoin degradation in Pseudomonas putida (strain ATCC 700007 / DSM 6899 / JCM 31910 / BCRC 17059 / LMG 24140 / F1)

Class: Nitrogen metabolism

Member: Ureidoglycolate lyase, gene allA (Pput_1580), UniProt A5W0S6, EC 4.3.2.3
  (S)-ureidoglycolate = urea + glyoxylate [RHEA:11304]
  Cofactors: Ni(2+)
  Evidence for the pathway: by sequence model
